Enzyme: muconolactone Delta-isomerase
EC 5.3.3.4
Class: Isomerases > Intramolecular oxidoreductases > Transposing C=C bonds
Systematic name: (+)-muconolactone Delta3-Delta2-isomerase
Also called: muconolactone isomerase; 5-oxo-4,5-dihydrofuran-2-acetate Delta3-Delta2-isomerase

## Reaction
  (+)-muconolactone = (4,5-dihydro-5-oxofuran-2-yl)-acetate

## Reactions in KEGG
  2,5-Dihydro-5-oxofuran-2-acetate <=> 2-Oxo-2,3-dihydrofuran-5-acetate (R04260)
  (S)-5-Oxo-2,5-dihydrofuran-2-acetate <=> 2-Oxo-2,3-dihydrofuran-5-acetate (R06990)

## Substrates
  (+)-muconolactone

## Products
  (4,5-dihydro-5-oxofuran-2-yl)-acetate

## Pathways
  Benzoate degradation (map00362)
  Metabolic pathways (map01100)
  Microbial metabolism in diverse environments (map01120)

## Orthologs
  muconolactone D-isomerase (catC, K03464)

## History
  EC 5.3.3.4 created 1961 as EC 3.1.1.16, part transferred 1972 to EC 5.3.3.4 rest to EC 5.3.3.4

## References
  Ornston LN. The conversion of catechol and protocatechuate to beta-ketoadipate by Pseudomonas putida. 3. Enzymes of the catechol pathway. J Biol Chem 241:3795-9 (1966) PMID:5330966
  Ornston LN. Conversion of catechol and protocatechuate to beta-ketoadipate (Pseudomonas putida). Methods Enzymol 17A:529-549 (1970)
